ACOX1 (acyl-CoA oxidase 1, palmitoyl)
Signalling relations curated in SPIKE. Organism: Homo sapiens.

Upstream: PPARA activates (+) ACOX1 by transcription regulation [Qu 2010, PMID 20813756]
Interacts with: FBLN2 (IP) [PMID 16713569]; SCP2 (IP) [PMID 16189514]